Penicillamine
Homo sapiens, Comparative Toxicogenomics Database, MeSH D010396

Penicillamine results in increased expression of mRNA:
- CCL3, CCL4, CYP1A1, CYP2E1, DDIT3, EGR1, FMO1, FMO5, GADD45A, GSTM3, HMOX1, HSPA1A, HSPA1L, HSPA2, HSPA6, NOS2, PMAIP1, PTGS1 (PMID 22843330)
- SLC31A1, SP1 (PMID 22914438)
- ACE2 (PMID 32808185)

Penicillamine results in decreased expression of protein:
- BBC3, BCL2, MCL1 (PMID 22843330)
- CRP, HP (PMID 241598)

Penicillamine results in increased expression of protein:
- HSPA1A, PMAIP1, TP53 (PMID 22843330)
- DDIT3, HSPA5 (PMID 19722195)

Penicillamine results in decreased expression of mRNA:
- BCL2, CAT, TP53 (PMID 22843330)
- MT1X (PMID 24892424)

Penicillamine results in increased cleavage of protein:
- CASP3 (PMID 19722195)
- PARP1 (PMID 22843330)

Penicillamine results in increased metabolism of protein:
- APP (PMID 10940226)

Penicillamine results in increased phosphorylation of protein:
- EIF2S1 (PMID 22843330)

Penicillamine affects the localization of protein:
- ELN (PMID 3954958)

Penicillamine analog results in decreased expression of protein:
- HMOX1 (PMID 19323979)

Penicillamine results in decreased activity of protein:
- LOXL2 (PMID 16023247)

Penicillamine results in decreased secretion of protein:
- MPO (PMID 6324512)

Penicillamine results in increased expression of:
- PRL (PMID 4087275)

Penicillamine analog results in decreased activity of protein:
- SOD1 (PMID 19323979)

Penicillamine results in increased splicing of mRNA:
- XBP1 (PMID 19722195)

Interactions in context:
- Penicillamine inhibits the reaction [[[[APP protein modified form binds to Copper] which co-treated with Ascorbic Acid] results in increased oxidation of Phosphatidylcholines] which results in increased chemical synthesis of phosphatidylcholine hydroperoxide] (PMID 17964426)
- Penicillamine inhibits the reaction [APP protein results in increased activity of CASP3 protein] (PMID 12963085)
- Penicillamine results in increased metabolism of and results in increased activity of ATF6 protein (PMID 19722195)
- [Penicillamine co-treated with bathocuproine sulfonate] promotes the reaction [CLU protein binds to ATP7A protein] (PMID 21242307)
- [Penicillamine co-treated with ATP7B gene mutant form] results in decreased activity of CAT protein (PMID 24368744)
- [Penicillamine co-treated with bathocuproine sulfonate] promotes the reaction [CLU protein binds to ATP7B protein] (PMID 21242307)
- Penicillamine inhibits the reaction [ATP7B gene mutant form results in decreased abundance of Copper] (PMID 24368744)
- Penicillamine inhibits the reaction [ATP7B gene mutant form results in decreased abundance of Glutathione] (PMID 24368744)
- Penicillamine inhibits the reaction [ATP7B gene mutant form results in decreased expression of CP protein] (PMID 24368744)
- Penicillamine inhibits the reaction [C4A protein binds to C1S protein] (PMID 8435078)
- Penicillamine inhibits the reaction [C4B protein binds to C1S protein] (PMID 8435078)
- Penicillamine results in increased phosphorylation of and results in increased activity of EIF2AK3 protein (PMID 22843330)
- HLA-A gene polymorphism affects the susceptibility to Penicillamine (PMID 3459889)
- HLA-B gene polymorphism affects the susceptibility to Penicillamine (PMID 3437418, 3459889, 3487119)
- HLA-DRB1 gene polymorphism results in increased susceptibility to Penicillamine (PMID 6420562)
- [Penicillamine co-treated with bathocuproine sulfonate] results in increased expression of HMOX1 protein (PMID 21242307)
- Penicillamine inhibits the reaction [IGF1 protein results in increased activity of MTR protein] (PMID 14745455)
- PMAIP1 mutant form inhibits the reaction [Penicillamine results in decreased expression of MCL1 protein] (PMID 22843330)
- Penicillamine promotes the reaction [MPO protein results in increased oxidation of dibromoacetonitrile] (PMID 25614581)
- Penicillamine promotes the reaction [[MPO protein results in increased oxidation of dibromoacetonitrile] which results in increased chemical synthesis of Cyanides] (PMID 25614581)
- Copper inhibits the reaction [Penicillamine results in decreased expression of MT1X mRNA] (PMID 24892424)
- Zinc inhibits the reaction [Penicillamine results in decreased expression of MT1X mRNA] (PMID 24892424)
- Danazol inhibits the reaction [Penicillamine results in increased expression of PRL] (PMID 4087275)
- Cisplatin promotes the reaction [Penicillamine results in increased expression of SLC31A1 mRNA] (PMID 22914438)
- Penicillamine promotes the reaction [Cisplatin results in increased expression of SLC31A1 mRNA] (PMID 22914438)
- [Penicillamine results in increased expression of SLC31A1 mRNA] which results in decreased susceptibility to Oxaliplatin (PMID 22914438)
- [Penicillamine results in increased expression of SLC31A1 mRNA] which results in increased susceptibility to Carboplatin (PMID 22914438)
- [Penicillamine results in increased expression of SLC31A1 mRNA] which results in increased susceptibility to Cisplatin (PMID 22914438)

Effects on cell and tissue processes:
- Cyclosporine inhibits the reaction [Penicillamine results in increased apoptotic process], in Skin, Cell Line, Tumor (PMID 22843330)
- DDIT3 protein affects the reaction [Penicillamine results in increased apoptotic process], in HeLa Cells (PMID 19722195)
- Penicillamine results in increased apoptotic process, in HeLa Cells (PMID 19722195)
- Penicillamine results in increased apoptotic process, in Skin, Cell Line, Tumor (PMID 22843330)
- PMAIP1 mutant form inhibits the reaction [Penicillamine results in increased apoptotic process], in Skin, Cell Line, Tumor (PMID 22843330)
- Penicillamine results in decreased cell cycle, in Fibroblasts, Cells, Cultured (PMID 3170647)
- Penicillamine results in decreased cell cycle, in HeLa Cells (PMID 3170647)
- benzyloxycarbonyl-valyl-alanyl-aspartic acid analog inhibits the reaction [Penicillamine results in increased cell death], in Skin, Cell Line, Tumor (PMID 22843330)
- Penicillamine results in increased cell death, in Skin, Cell Line, Tumor (PMID 22843330)
- PMAIP1 mutant form inhibits the reaction [Penicillamine results in increased cell death], in Skin, Cell Line, Tumor (PMID 22843330)
- Cisplatin promotes the reaction [Penicillamine results in decreased cell population proliferation], in Lung, Cell Line, Tumor (PMID 22914438)
- Penicillamine promotes the reaction [Cisplatin results in decreased cell population proliferation], in Lung, Cell Line, Tumor (PMID 22914438)
- Penicillamine results in decreased cell population proliferation, in HeLa Cells (PMID 19722195, 3170647)
- Penicillamine results in decreased cell population proliferation, in Fibroblasts, Cells, Cultured (PMID 3170647)
- Penicillamine results in decreased cell population proliferation, in Lung, Cell Line, Tumor (PMID 22914438)
- [Copper co-treated with Penicillamine co-treated with [arsenic trichloride results in increased abundance of Arsenic]] results in decreased cellular metabolic process, in Liver, Cell Line, Tumor (PMID 35809665)
- Penicillamine results in decreased cellular metabolic process, in Liver, Cell Line, Tumor (PMID 32535746)
- Penicillamine inhibits the reaction [ATP7B gene mutant form results in decreased copper ion homeostasis], in Blood (PMID 24368744)
- [Zinc co-treated with Penicillamine] inhibits the reaction [[ATP7B gene mutant form results in increased susceptibility to Copper] which results in increased detection of oxidative stress], in Hep G2 Cells (PMID 24892424)
- [Penicillamine co-treated with ATP7B gene mutant form] results in decreased glutathione derivative biosynthetic process, in Blood (PMID 24368744)
- Penicillamine inhibits the reaction [Bilirubin promotes the reaction [cupric chloride results in increased lipid catabolic process]], in Erythrocytes (PMID 29079291)
- Penicillamine inhibits the reaction [cupric chloride promotes the reaction [Bilirubin results in increased lipid catabolic process]], in Erythrocytes (PMID 29079291)
- Penicillamine results in increased neutral lipid biosynthetic process, in Liver, Cell Line, Tumor (PMID 32535746)
- [Penicillamine co-treated with ATP7B gene mutant form] results in decreased positive regulation of catalase activity, in Blood (PMID 24368744)
- [Penicillamine co-treated with ATP7B gene mutant form] results in decreased positive regulation of glutathione peroxidase activity, in Blood (PMID 24368744)
- [Penicillamine co-treated with ATP7B gene mutant form] results in decreased positive regulation of superoxide dismutase activity, in Blood (PMID 24368744)
- Penicillamine inhibits the reaction [Tetradecanoylphorbol Acetate results in increased reactive oxygen species biosynthetic process], in Endothelial Cells (PMID 10865939)
- Penicillamine affects regulation of mitochondrial membrane potential, in Skin, Cell Line, Tumor (PMID 22843330)
- Penicillamine results in increased release of cytochrome c from mitochondria, in Skin, Cell Line, Tumor (PMID 22843330)
- Penicillamine results in decreased response to oxidative stress, in Serum (PMID 11851727)
